# histidinal dehydrogenase / histidinol dehydrogenase (Histidinol dehydrogenase, hisD, UniProt P06988)

Organism: Escherichia coli K-12
EC: 1.1.1.23
Copies in the complex: 2

## Function
Involved in oxidoreductase activity. Catalyzes the sequential NAD-dependent oxidations of L- histidinol to L-histidinaldehyde and then to L-histidine.

## Reactions catalysed
L-Histidinol + NAD => NADH + Hydrogen Ion + Histidinal
Water + NAD + Histidinal => 2 Hydrogen Ion + NADH + L-Histidine